Curated chemical-gene interactions, Comparative Toxicogenomics Database
Organism: Homo sapiens

Interactions in context:
- [S-Adenosylmethionine analog co-treated with TPMT protein] results in increased methylation of the compound (PMID 20196537)
- S-Adenosylmethionine analog inhibits the reaction [[S-Adenosylmethionine co-treated with TPMT protein] results in increased methylation of the compound] (PMID 20196537)
- [S-Adenosylmethionine co-treated with TPMT protein] results in increased methylation of the compound (PMID 20196537)
- S-Adenosylmethionine inhibits the reaction [[S-Adenosylmethionine analog co-treated with TPMT protein] results in increased methylation of the compound] (PMID 20196537)

Compound: 4-nitrobenzenthiol (MeSH C586463)
